ABHD2: innate immunity interactions
Curated in InnateDB. Organism: Homo sapiens.

- ABHD2 interacts with EGR1 (physical association; ABHD2 dna). chromatin immunoprecipitation assay, monocyte, peripheral blood, PMID 19374776
- ABHD2 interacts with SP1 (physical association; ABHD2 dna). chromatin immunoprecipitation assay, monocyte, peripheral blood, PMID 19374776